NID1 (Homo sapiens): relations recorded in Comparative Toxicogenomics Database
Gene-to-gene relations here were derived automatically, often by joining two papers through a shared chemical. They need not mean that one gene acts on the other.

NID1 has its expression controlled by NOG [PMID 27188386]; TGFB1 [PMID 30165855].
NID1 is affected by 17beta-estradiol [PMID 30165855]; 2,3,7,8-tetrachlorodibenzodioxine [PMID 20106945, 21632981, 33387578]; 4,4'-sulfonyldiphenol [PMID 34186270]; 4-nonylphenol [PMID 23626723]; 4-tert-octylphenol [PMID 23626723]; Arsenic [PMID 24675094]; N-methyl-4-phenylpyridinium [PMID 24810058]; Rosiglitazone [PMID 19556978]; Salinomycin [PMID 19682730]; acrylamide [PMID 32763439]; all-trans-retinoic acid [PMID 17138961]; aristolochic acid A [PMID 33212167]; atrazine [PMID 22378314]; benzo[a]pyrene [PMID 27901495, 35870112]; bilirubin IXalpha [PMID 20196124]; bisphenol A [PMID 30903817, 31601247, 32145629, 34186270]; cadmium atom [PMID 29741670]; carbamazepine [PMID 25979313]; cisplatin [PMID 27392435]; cyclosporin A [PMID 20106945, 25562108]; dexamethasone [PMID 25047013]; dicrotophos [PMID 28302478]; dorsomorphin [PMID 27188386]; doxorubicin [PMID 29803840]; entinostat [PMID 27188386].
NID1 is affected by ethyl methanesulfonate [PMID 23649840]; formaldehyde [PMID 23649840]; fulvestrant [PMID 31601247]; hydroquinone [PMID 31256213]; irinotecan [PMID 15956246]; ivermectin [PMID 32959892]; levonorgestrel [PMID 19074003]; methotrexate [PMID 24449571]; methyl methanesulfonate [PMID 23649840]; methylarsonous acid [PMID 23876855]; paracetamol [PMID 21420995, 33387578]; pentanal [PMID 26079696]; perfluorooctanoic acid [PMID 26879310]; testosterone undecanoate [PMID 19074003]; trichostatin A [PMID 24935251, 26272509, 27188386]; triclosan [PMID 30510588]; valproic acid [PMID 24383497, 24896083, 24935251, 25979313, 26272509, 27188386].